Reaction catalysed:
- uridine(2457) in 23S rRNA = pseudouridine(2457) in 23S rRNA
Rhea reactions: uridine(2457) in 23S rRNA = pseudouridine(2457) in 23S rRNA (RHEA:38871)

Swiss-Prot proteins (15 in 15 organisms):
- Escherichia coli (strain K12): rluE (P75966)
- Escherichia coli O157:H7: rluE (Q8X724)
- Escherichia coli O6:H1 (strain CFT073 / ATCC 700928 / UPEC): rluE (Q8FIB6)
- Haemophilus influenzae (strain ATCC 51907 / DSM 11121 / KW20 / Rd): rluE (P44827)
- Pasteurella multocida (strain Pm70): rluE (Q9CKK7)
- Pseudomonas aeruginosa (strain ATCC 15692 / DSM 22644 / CIP 104116 / JCM 14847 / LMG 12228 / 1C / PRS 101 / PAO1): rluE (Q9HX48)
- Salmonella typhi: rluE (Q8Z7G6)
- Salmonella typhimurium (strain LT2 / SGSC1412 / ATCC 700720): rluE (Q8ZPZ1)
- Shigella flexneri: rluE (Q83LF6)
- Vibrio cholerae serotype O1 (strain ATCC 39315 / El Tor Inaba N16961): rluE (Q9F855)
- Vibrio parahaemolyticus serotype O3:K6 (strain RIMD 2210633): rluE (Q87QY8)
- Vibrio vulnificus (strain CMCP6): rluE (Q8DAS3)
- Xanthomonas campestris pv. campestris (strain ATCC 33913 / DSM 3586 / NCPPB 528 / LMG 568 / P 25): rluE (Q8PDR2)
- Xanthomonas citri pv. citri (strain 306): rluE (Q8PQN3)
- Yersinia pestis: rluE (Q8ZFQ3)

This is EC 5.4.99.20, 23S rRNA pseudouridine(2457) synthase.
Class: Isomerases (EC 5.-.-.-) > Intramolecular transferases (EC 5.4.-.-) > Transferring other groups (EC 5.4.99.-)
Comments:
- The enzyme modifies uridine(2457) in a stem of 23S RNA in Escherichia coli.
